Organism: Homo sapiens
Type: enzyme
Location: Cell membrane; Lipid-anchor; GPI-anchor; Secreted (Probable)
General function: Involved in folic acid binding
Specific function: Binds to folate and reduced folic acid derivatives and mediates delivery of 5-methyltetrahydrofolate to the interior of cells
Domains: Folate_rec (PF03024)

Associated metabolites:
Folic acid

References:
PMID 15489334, PMID 14517339, PMID 16602701, PMID 18780401, PMID 2768245, PMID 2527252, PMID 1717147, PMID 1840502, PMID 1581364, PMID 9063895, PMID 2538429, PMID 3476960, PMID 7578066, PMID 17566972, PMID 19732866

Protein: Folate receptor alpha (gene FOLR1, UniProt P15328, HMDBP02326, locus 11q13.3-q14.1); also called Adult folate-binding protein, FBP, FR-alpha, Folate receptor 1, Folate receptor, adult, KB cells FBP, Ovarian tumor-associated antigen MOv18